ABCA7
Type: protein
Organism: Homo sapiens
Identifier: Q8IZY2
Protein name: Phospholipid-transporting ATPase ABCA7

Targets:
- ABCA7 up-regulates HDL_assembly (phenotype) (indirect). PMID 14570867
- ABCA7 up-regulates Phagocytosis (phenotype) (indirect). PMID 27472885
- ABCA7 up-regulates the activity of APOA1 by binding. PMID 12917409
- ABCA7 down-regulates the quantity of APP by relocalization (indirect). PMID 27472885